# (Gal)2 (GalNAc)2 (GlcNAc)1 (Kdn)1 (LFuc)3
KEGG glycan G10452

[Properties]
- Mass: 1640.5
- Composition: (Gal)2 (GalNAc)2 (GlcNAc)1 (Kdn)1 (LFuc)3

[Cross-references]
- CCSD
- GlyTouCan: G83553KK
- JCGGDB: JCGG-STR015355

[References]
- Maes E et al. Primary structure of acidic oligosaccharide-alditols derived from the jelly coat of Ambystoma tigrinum. Occurrence of oligosaccharides with fucosyl(alpha 1-5)[fucosyl(alpha 1-4)]-3-deoxy-D-glycero-D-galacto- nonulosonic acid and fucosyl (alpha 1-2) galactosyl (alpha 1-3)-N- acetylgalactosamine sequences. Eur J Biochem 230:146-56 (1995) PMID:7601094
